4-Hydroxy-2-quinolone (cpd16522) in ModelSEED biochemistry

formula C9H6NO2, charge -1, mass 160.0; SMILES O=c1cc([O-])[nH]c2ccccc12; InChIKey HDHQZCHIXUUSMK-UHFFFAOYSA-M

Synonyms: 2,4-Dihydroxyquinoline; 2-hydroxy-4(1H)-quinolone; 4-Hydroxy-2(1H)-quinolone; 4-hydroxy-2(1H)-quinolone; 4-hydroxyquinolin-2(1H)-one; DHQ

KEGG C16716; MetaCyc 2-hydroxy-4-1H-quinolone, 4-hydroxy-2-1H-quinolone, CPD-12840

Formed in:
- Malonyl-CoA + Anthranilyl-CoA => 2 CoA + CO2 + 4-Hydroxy-2-quinolone (rxn22190)
- 2,4-dihydroxyquinoline => 3 H+ + 4-Hydroxy-2-quinolone (rxn23268)
- Acceptor + 2,4-dihydroxyquinoline <=> 4-Hydroxy-2-quinolone + Donor-H2 (rxn41341)
- (2-aminobenzoyl)acetyl-CoA => CoA + H+ + 4-Hydroxy-2-quinolone (rxn42145)
- 4-Hydroxy-2-quinolone <=> 4-Hydroxy-2-quinolone (rxn60741)
Consumed in:
- 4-Hydroxy-2-quinolone => Anthranilate (rxn12118)
- 4-Hydroxy-2-quinolone <=> Platydesmine (rxn12119)